Automatic matches of the figure's words to Homo sapiens gene names (unchecked): NEUROG1, TERF2IP, MAP2K5, PRKACG, PRKAR1A, PRKAR2A, PRKAR2B, PRKACA, PRKACB, PRKAR1B, MAPK7, CAMP

Caption: AC5 presumably located on transverse tubules adjacent to the nuclear envelope can locally produce cAMP, followed by PKA phosphorylation that inhibits AC5 and activates PDE4D3 activity, resulting in decreased cAMP accumulation [, ]. Activation of ERK5 by MEK5 will lead to PDE4D3 inhibition and increased PKA activity []. When high cAMP levels activate the guanine nucleotide exchange factor Epac1, Rap1 will inhibit the ERK5 pathway, reversing the ERK5-mediated inhibition of PDE4D3 and limiting downstream signaling. In addition, there is an incoherent feedforward loop that will oppose PKA phosphorylation of PDE4D3 resulting from PKA phosphorylation and activation of PP2A in the complex [].
Paper: mAKAPβ signalosomes – a nodal regulator of gene transcription associated with pathological cardiac remodeling. Kimberly Dodge-Kafka, et al. Cell Signal. ;63:109357-109357. PMC7197268, Figure 3
Pathway figure: Perinuclear cAMP by mAKAPB signalosomes
